octopine degradation (MetaCyc pathway; reactions matched in BKMS-react)

1. Octopine + H2O + Acceptor <=> L-Arginine + Pyruvate + Reduced acceptor
   enzyme:  (EC 1.5); no enzyme assigned
   note: natural substrates, generic
   ids: MetaCyc D-OCTOPINE-DEHYDROGENASE-RXN
Gene names in square brackets are Swiss-Prot proteins with that EC number.